MNXR161640: Phospholipid: diacylglycerol acyltransferase (14:0/20:5(5Z,8Z,11Z,14Z,17Z)/20:5(5Z,8Z,11Z,14Z,17Z))

Reaction: 1,2-Diacyl-sn-glycerol(14:0/20:5(5Z,8Z,11Z,14Z,17Z)) (MNXM1091508) + Phosphatidylethanolamine(20:5(5Z,8Z,11Z,14Z,17Z)/20:5(5Z,8Z,11Z,14Z,17Z)) (MNXM1093898) = 1-20:5(5Z,8Z,11Z,14Z,17Z)-2-lysophosphatidylethanolamine (MNXM1091657) + Triacylglycerol (14:0/20:5(5Z,8Z,11Z,14Z,17Z)/20:5(5Z,8Z,11Z,14Z,17Z)) (MNXM1094169)
Not balanced or not checked.
Compounds:
- 1,2-Diacyl-sn-glycerol(14:0/20:5(5Z,8Z,11Z,14Z,17Z)) (MNXM1091508; biggM:12dgr140205n3)
- Phosphatidylethanolamine(20:5(5Z,8Z,11Z,14Z,17Z)/20:5(5Z,8Z,11Z,14Z,17Z)) (MNXM1093898; biggM:pe205n3)
- 1-20:5(5Z,8Z,11Z,14Z,17Z)-2-lysophosphatidylethanolamine (MNXM1091657; biggM:1agpe205)
- Triacylglycerol (14:0/20:5(5Z,8Z,11Z,14Z,17Z)/20:5(5Z,8Z,11Z,14Z,17Z)) (MNXM1094169; biggM:tag140205n3205n3)

The same reaction in each source database:
- BiGG PLDAGAT_MYRS_EPA_EPA_PE_14_c (Phospholipid: diacylglycerol acyltransferase (14:0/20:5(5Z,8Z,11Z,14Z,17Z)/20:5(5Z,8Z,11Z,14Z,17Z))): 1-20:5(5Z,8Z,11Z,14Z,17Z)-2-lysophosphatidylethanolamine + Triacylglycerol (14:0/20:5(5Z,8Z,11Z,14Z,17Z)/20:5(5Z,8Z,11Z,14Z,17Z)) = 1,2-Diacyl-sn-glycerol(14:0/20:5(5Z,8Z,11Z,14Z,17Z)) + Phosphatidylethanolamine(20:5(5Z,8Z,11Z,14Z,17Z)/20:5(5Z,8Z,11Z,14Z,17Z))
